Enzyme: sphingomyelin phosphodiesterase D
EC 3.1.4.41
Class: Hydrolases > Acting on ester bonds > Phosphoric-diester hydrolases
Systematic name: sphingomyelin ceramide-phosphohydrolase
Also called: sphingomyelinase D

Reaction:
  sphingomyelin + H2O = ceramide phosphate + choline

Reactions in KEGG:
  Sphingomyelin + H2O <=> Choline + Ceramide 1-phosphate (R02542)

Substrates:
  sphingomyelin; H2O

Products:
  ceramide phosphate; choline

Pathways:
  Sphingolipid metabolism (map00600)
  Metabolic pathways (map01100)

Comment:
  Does not act on phosphatidylcholine, but hydrolyses 2-lysophosphatidylcholine to choline and 2-lysophosphatidate.

Orthologs:
  sphingomyelin phosphodiesterase D (SMaseD, K01123)

History:
  EC 3.1.4.41 created 1978

References:
  Carne HR and Onon EO. Action of Corynebacterium ovis exotoxin on endothelial cells of blood vessels. Nature 271:246-8 (1978) PMID:622164
  Soucek A et al. Identification and characterization of a new enzyme of the group "phospholipase D" isolated from Corynebacterium ovis. Biochim Biophys Acta 227:116-28 (1971) PMID:5543581
